(9Z)-tricosene biosynthesis

Source: MetaCyc pathway diagram

Identifier: PWY-7035

Processes:
1. H+ + (Z)-15-tetracosenoyl-CoA + NADH => NAD+ + coenzyme A + (15Z)-tetracos-15-enal
2. (15Z)-tetracos-15-enal + O2 + a reduced [NADPH-hemoprotein reductase] => CO2 + an oxidized [NADPH-hemoprotein reductase] + (Z)-9-tricosene + H2O
   catalysed by: aldehyde decarbonylase
